Proposed biosynthetic pathway for alliin in garlic (shown with a red arrow), and the pathway for isoalliin in A
Identification of S-1-propenyl-L-cysteine as the catalytic product of AfGGT1 and a key intermediate in isoalliin biosynthesis in Allium fistulosum. L. Mingzhao Zhu, et al. Food Chem (Oxf). 2025 Jun;10(NA). PMC11986493, F1

The proposed biosynthetic pathway for alliin in garlic (shown with a red arrow), and the pathway for isoalliin in A. fistulosum and A. cepa (shown with a blue arrow). Dashed arrows represent the metabolic pathways that have been excluded from the figure for clarity. The question mark represents an unknown metabolite. (For interpretation of the references to colour in this figure legend, the reader is referred to the web version of this article.)
